succinate dehydrogenase (electrogenic, proton-motive force generating)
Rhea reaction RHEA:71663

Enzyme classification: EC 7.1.1.12, succinate dehydrogenase (electrogenic, proton-motive force generating)
Equation: a quinone + succinate + 2 H(+)(out) = fumarate + a quinol + 2 H(+)(in)
Left side:
- a quinone [1,4-benzoquinones]: CHEBI:132124; formula C6O2R4, charge 0; SMILES [1*]C1=C([2*])C(=O)C([3*])=C([4*])C1=O
- succinate [succinate(2−)]: CHEBI:30031; formula C4H4O4, charge -2; SMILES O=C([O-])CCC(=O)[O-]
- 2 x H(+) [hydron] (outside): CHEBI:15378; formula H, charge 1; SMILES [H+]
Right side:
- fumarate [fumarate(2−)]: CHEBI:29806; formula C4H2O4, charge -2; SMILES O=C([O-])/C=C/C(=O)[O-]
- a quinol [hydroquinones]: CHEBI:24646; formula C6H2O2R4, charge 0; SMILES [1*]c1c([2*])c(O)c([3*])c([4*])c1O
- 2 x H(+) [hydron] (inside): CHEBI:15378; formula H, charge 1; SMILES [H+]
Reaction SMILES (left to right): [1*]C1=C([2*])C(=O)C([3*])=C([4*])C1=O.O=C([O-])CCC(=O)[O-].[H+].[H+]>>O=C([O-])/C=C/C(=O)[O-].[1*]C1=C(O)C([4*])=C([3*])C(O)=C1[2*].[H+].[H+]
Status: approved, transport across a membrane, chemically balanced.
Cross-references: MetaCyc RXN-21394

Literature: PMID:23466335, PMID:30297797, PMID:17154542, PMID:18793177, PMID:12409197
